Organism: Homo sapiens

Receptors in cell-cell communication lists:
1. EPO (Erythropoietin): listed by HPMR (via LIANA); most lists have ligand and receptor the other way round

Ligand: EPOR
Protein name: Erythropoietin receptor